Terpenoid backbone biosynthesis in Mycobacterium tuberculosis
Subsystem of Rienksma2014 - Genome-scale constraint-based metabolic model of M.tuberculosis (BioModels MODEL1411110000), a genome-scale metabolic model of Mycobacterium tuberculosis. It holds 13 reactions and 14 genes.

1. R05636 (DXS2), EC 2.2.1.7
   Pyruvate + D-Glyceraldehyde 3-phosphate → CO2 + 1-Deoxy-D-xylulose 5-phosphate  (cytoplasm)
   Genes: Rv3379c or Rv2682c

2. R05688 (DXR), EC 1.1.1.267
   H+ + NADPH + 1-Deoxy-D-xylulose 5-phosphate → NADP+ + 2-C-Methyl-erythritol 4-phosphate  (cytoplasm)
   Genes: Rv2870c

3. R05633 (ISPD), EC 2.7.7.60
   2-C-Methyl-erythritol 4-phosphate + CTP → Diphosphate + 4-(Cytidine 5-diphospho)-2-C-methyl-D-erythritol  (cytoplasm)
   Genes: Rv3582c

4. R05634 (ISPE), EC 2.7.1.148
   ATP + 4-(Cytidine 5-diphospho)-2-C-methyl-D-erythritol → ADP + 2-Phospho-4-(cytidine 5-diphospho)-2-C-methyl-D-erythritol  (cytoplasm)
   Genes: Rv1011

5. R05637 (ISPF), EC 4.6.1.12
   2-Phospho-4-(cytidine 5-diphospho)-2-C-methyl-D-erythritol → 2-C0Methyl-D-erythritol 2,4-cyclodiphosphate + CMP  (cytoplasm)
   Genes: Rv3581c

6. R08689 (ISPG), EC 1.17.7.1
   2 H+ + 2-C0Methyl-D-erythritol 2,4-cyclodiphosphate + 2 Reduced ferredoxin → H2O + 1-Hydroxy-2-methyl-2-butenyl 4-diphosphate + 2 Oxidized ferredoxin  (cytoplasm)
   Genes: Rv2868c

7. R08209 (ISPH1), EC 1.17.1.2
   H+ + NADH + 1-Hydroxy-2-methyl-2-butenyl 4-diphosphate → H2O + NAD+ + Isopentenyl diphosphate  (cytoplasm)
   Genes: Rv3382c

8. UDPP
   Isopentenyl diphosphate + decaprenyl phosphate ⇌ Diphosphate + Undecaprenyl phosphate  (cytoplasm)

9. R01658 (IDSA1), EC 2.5.1.1
   Isopentenyl diphosphate + Dimethylallyl diphosphate → Geranyl diphosphate + Diphosphate  (cytoplasm)
   Genes: Rv3398c or Rv3383c or Rv2173

10. R02003 (FPP), EC 2.5.1.10
   Isopentenyl diphosphate + Geranyl diphosphate → trans,trans-Farnesyl diphosphate + Diphosphate  (cytoplasm)
   Genes: Rv1086

11. R02061 (IDSA12), EC 2.5.1.29
   Isopentenyl diphosphate + trans,trans-Farnesyl diphosphate → Diphosphate + Geranylgeranyl diphosphate  (cytoplasm)
   Genes: Rv3398c or Rv2173

12. R01123 (IDI), EC 5.3.3.2
   Isopentenyl diphosphate ⇌ Dimethylallyl diphosphate  (cytoplasm)
   Genes: Rv1745c

13. R08210 (ISPH2), EC 1.17.1.2
   H2O + NAD+ + Dimethylallyl diphosphate ⇌ H+ + NADH + 1-Hydroxy-2-methyl-2-butenyl 4-diphosphate  (cytoplasm)
   Genes: Rv1110